RNF113B (ring finger protein 113B)
Signalling relations curated in SPIKE. Organism: Homo sapiens.

Interacts with: UBE2L3 (Y2H) [PMID 19549727]; UBE2R2 (Y2H) [PMID 19549727]